Curated chemical-gene interactions, Comparative Toxicogenomics Database (part 5 of 6)
Organism: Ovis aries

- [[the compound co-treated with Pantothenic Acid co-treated with INS protein co-treated with Dexamethasone co-treated with 1-Methyl-3-isobutylxanthine co-treated with Rosiglitazone] results in increased susceptibility to bisphenol A] which results in decreased expression of RASGRF2 mRNA (PMID 35504463)
- [[the compound co-treated with Pantothenic Acid co-treated with INS protein co-treated with Dexamethasone co-treated with 1-Methyl-3-isobutylxanthine co-treated with Rosiglitazone] results in increased susceptibility to bisphenol A] which results in decreased expression of RBM33 mRNA (PMID 35504463)
- [[the compound co-treated with Pantothenic Acid co-treated with INS protein co-treated with Dexamethasone co-treated with 1-Methyl-3-isobutylxanthine co-treated with Rosiglitazone] results in increased susceptibility to bisphenol A] which results in decreased expression of RBM41 mRNA (PMID 35504463)
- [[the compound co-treated with Pantothenic Acid co-treated with INS protein co-treated with Dexamethasone co-treated with 1-Methyl-3-isobutylxanthine co-treated with Rosiglitazone] results in increased susceptibility to bisphenol A] which results in decreased expression of RBMS3 mRNA (PMID 35504463)
- [[the compound co-treated with Pantothenic Acid co-treated with INS protein co-treated with Dexamethasone co-treated with 1-Methyl-3-isobutylxanthine co-treated with Rosiglitazone] results in increased susceptibility to bisphenol A] which results in decreased expression of RC3H1 mRNA (PMID 35504463)
- [[the compound co-treated with Pantothenic Acid co-treated with INS protein co-treated with Dexamethasone co-treated with 1-Methyl-3-isobutylxanthine co-treated with Rosiglitazone] results in increased susceptibility to bisphenol A] which results in decreased expression of RCAN1 mRNA (PMID 35504463)
- [[the compound co-treated with Pantothenic Acid co-treated with INS protein co-treated with Dexamethasone co-treated with 1-Methyl-3-isobutylxanthine co-treated with Rosiglitazone] results in increased susceptibility to bisphenol A] which results in decreased expression of REL mRNA (PMID 35504463)
- [[the compound co-treated with Pantothenic Acid co-treated with INS protein co-treated with Dexamethasone co-treated with 1-Methyl-3-isobutylxanthine co-treated with Rosiglitazone] results in increased susceptibility to bisphenol A] which results in decreased expression of RETREG1 mRNA (PMID 35504463)
- [[the compound co-treated with Pantothenic Acid co-treated with INS protein co-treated with Dexamethasone co-treated with 1-Methyl-3-isobutylxanthine co-treated with Rosiglitazone] results in increased susceptibility to bisphenol A] which results in decreased expression of RFFL mRNA (PMID 35504463)
- [[the compound co-treated with Pantothenic Acid co-treated with INS protein co-treated with Dexamethasone co-treated with 1-Methyl-3-isobutylxanthine co-treated with Rosiglitazone] results in increased susceptibility to bisphenol A] which results in decreased expression of RFLNB mRNA (PMID 35504463)
- [[the compound co-treated with Pantothenic Acid co-treated with INS protein co-treated with Dexamethasone co-treated with 1-Methyl-3-isobutylxanthine co-treated with Rosiglitazone] results in increased susceptibility to bisphenol A] which results in decreased expression of RFX3 mRNA (PMID 35504463)
- [[the compound co-treated with Pantothenic Acid co-treated with INS protein co-treated with Dexamethasone co-treated with 1-Methyl-3-isobutylxanthine co-treated with Rosiglitazone] results in increased susceptibility to bisphenol A] which results in decreased expression of RHBDF2 mRNA (PMID 35504463)
- [[the compound co-treated with Pantothenic Acid co-treated with INS protein co-treated with Dexamethasone co-treated with 1-Methyl-3-isobutylxanthine co-treated with Rosiglitazone] results in increased susceptibility to bisphenol A] which results in decreased expression of RHOB mRNA (PMID 35504463)
- [[the compound co-treated with Pantothenic Acid co-treated with INS protein co-treated with Dexamethasone co-treated with 1-Methyl-3-isobutylxanthine co-treated with Rosiglitazone] results in increased susceptibility to bisphenol A] which results in decreased expression of RICTOR mRNA (PMID 35504463)
- [[the compound co-treated with Pantothenic Acid co-treated with INS protein co-treated with Dexamethasone co-treated with 1-Methyl-3-isobutylxanthine co-treated with Rosiglitazone] results in increased susceptibility to bisphenol A] which results in decreased expression of RIPOR2 mRNA (PMID 35504463)
- [[the compound co-treated with Pantothenic Acid co-treated with INS protein co-treated with Dexamethasone co-treated with 1-Methyl-3-isobutylxanthine co-treated with Rosiglitazone] results in increased susceptibility to bisphenol A] which results in decreased expression of RNF150 mRNA (PMID 35504463)
- [[the compound co-treated with Pantothenic Acid co-treated with INS protein co-treated with Dexamethasone co-treated with 1-Methyl-3-isobutylxanthine co-treated with Rosiglitazone] results in increased susceptibility to bisphenol A] which results in decreased expression of RPS6KA6 mRNA (PMID 35504463)
- [[the compound co-treated with Pantothenic Acid co-treated with INS protein co-treated with Dexamethasone co-treated with 1-Methyl-3-isobutylxanthine co-treated with Rosiglitazone] results in increased susceptibility to bisphenol A] which results in decreased expression of RSPH1 mRNA (PMID 35504463)
- [[the compound co-treated with Pantothenic Acid co-treated with INS protein co-treated with Dexamethasone co-treated with 1-Methyl-3-isobutylxanthine co-treated with Rosiglitazone] results in increased susceptibility to bisphenol A] which results in decreased expression of S100A1 mRNA (PMID 35504463)
- [[the compound co-treated with Pantothenic Acid co-treated with INS protein co-treated with Dexamethasone co-treated with 1-Methyl-3-isobutylxanthine co-treated with Rosiglitazone] results in increased susceptibility to bisphenol A] which results in decreased expression of S1PR3 mRNA (PMID 35504463)
- [[the compound co-treated with Pantothenic Acid co-treated with INS protein co-treated with Dexamethasone co-treated with 1-Methyl-3-isobutylxanthine co-treated with Rosiglitazone] results in increased susceptibility to bisphenol A] which results in decreased expression of SCN9A mRNA (PMID 35504463)
- [[the compound co-treated with Pantothenic Acid co-treated with INS protein co-treated with Dexamethasone co-treated with 1-Methyl-3-isobutylxanthine co-treated with Rosiglitazone] results in increased susceptibility to bisphenol A] which results in decreased expression of SCUBE3 mRNA (PMID 35504463)
- [[the compound co-treated with Pantothenic Acid co-treated with INS protein co-treated with Dexamethasone co-treated with 1-Methyl-3-isobutylxanthine co-treated with Rosiglitazone] results in increased susceptibility to bisphenol A] which results in decreased expression of SEL1L mRNA (PMID 35504463)
- [[the compound co-treated with Pantothenic Acid co-treated with INS protein co-treated with Dexamethasone co-treated with 1-Methyl-3-isobutylxanthine co-treated with Rosiglitazone] results in increased susceptibility to bisphenol A] which results in decreased expression of SEMA3A mRNA (PMID 35504463)
- [[the compound co-treated with Pantothenic Acid co-treated with INS protein co-treated with Dexamethasone co-treated with 1-Methyl-3-isobutylxanthine co-treated with Rosiglitazone] results in increased susceptibility to bisphenol A] which results in decreased expression of SEMA4D mRNA (PMID 35504463)
- [[the compound co-treated with Pantothenic Acid co-treated with INS protein co-treated with Dexamethasone co-treated with 1-Methyl-3-isobutylxanthine co-treated with Rosiglitazone] results in increased susceptibility to bisphenol A] which results in decreased expression of SEMA5A mRNA (PMID 35504463)
- [[the compound co-treated with Pantothenic Acid co-treated with INS protein co-treated with Dexamethasone co-treated with 1-Methyl-3-isobutylxanthine co-treated with Rosiglitazone] results in increased susceptibility to bisphenol A] which results in decreased expression of SEMA6A mRNA (PMID 35504463)
- [[the compound co-treated with Pantothenic Acid co-treated with INS protein co-treated with Dexamethasone co-treated with 1-Methyl-3-isobutylxanthine co-treated with Rosiglitazone] results in increased susceptibility to bisphenol A] which results in decreased expression of SEMA6D mRNA (PMID 35504463)
- [[the compound co-treated with Pantothenic Acid co-treated with INS protein co-treated with Dexamethasone co-treated with 1-Methyl-3-isobutylxanthine co-treated with Rosiglitazone] results in increased susceptibility to bisphenol A] which results in decreased expression of SERINC2 mRNA (PMID 35504463)
- [[the compound co-treated with Pantothenic Acid co-treated with INS protein co-treated with Dexamethasone co-treated with 1-Methyl-3-isobutylxanthine co-treated with Rosiglitazone] results in increased susceptibility to bisphenol A] which results in decreased expression of SERPINB1 mRNA (PMID 35504463)
- [[the compound co-treated with Pantothenic Acid co-treated with INS protein co-treated with Dexamethasone co-treated with 1-Methyl-3-isobutylxanthine co-treated with Rosiglitazone] results in increased susceptibility to bisphenol A] which results in decreased expression of SERPINF2 mRNA (PMID 35504463)
- [[the compound co-treated with Pantothenic Acid co-treated with INS protein co-treated with Dexamethasone co-treated with 1-Methyl-3-isobutylxanthine co-treated with Rosiglitazone] results in increased susceptibility to bisphenol A] which results in decreased expression of SESN3 mRNA (PMID 35504463)
- [[the compound co-treated with Pantothenic Acid co-treated with INS protein co-treated with Dexamethasone co-treated with 1-Methyl-3-isobutylxanthine co-treated with Rosiglitazone] results in increased susceptibility to bisphenol A] which results in decreased expression of SETBP1 mRNA (PMID 35504463)
- [[the compound co-treated with Pantothenic Acid co-treated with INS protein co-treated with Dexamethasone co-treated with 1-Methyl-3-isobutylxanthine co-treated with Rosiglitazone] results in increased susceptibility to bisphenol A] which results in decreased expression of SFMBT2 mRNA (PMID 35504463)
- [[the compound co-treated with Pantothenic Acid co-treated with INS protein co-treated with Dexamethasone co-treated with 1-Methyl-3-isobutylxanthine co-treated with Rosiglitazone] results in increased susceptibility to bisphenol A] which results in decreased expression of SGCD mRNA (PMID 35504463)
- [[the compound co-treated with Pantothenic Acid co-treated with INS protein co-treated with Dexamethasone co-treated with 1-Methyl-3-isobutylxanthine co-treated with Rosiglitazone] results in increased susceptibility to bisphenol A] which results in decreased expression of SHROOM4 mRNA (PMID 35504463)
- [[the compound co-treated with Pantothenic Acid co-treated with INS protein co-treated with Dexamethasone co-treated with 1-Methyl-3-isobutylxanthine co-treated with Rosiglitazone] results in increased susceptibility to bisphenol A] which results in decreased expression of SKIL mRNA (PMID 35504463)
- [[the compound co-treated with Pantothenic Acid co-treated with INS protein co-treated with Dexamethasone co-treated with 1-Methyl-3-isobutylxanthine co-treated with Rosiglitazone] results in increased susceptibility to bisphenol A] which results in decreased expression of SLC16A3 mRNA (PMID 35504463)
- [[the compound co-treated with Pantothenic Acid co-treated with INS protein co-treated with Dexamethasone co-treated with 1-Methyl-3-isobutylxanthine co-treated with Rosiglitazone] results in increased susceptibility to bisphenol A] which results in decreased expression of SLC17A9 mRNA (PMID 35504463)
- [[the compound co-treated with Pantothenic Acid co-treated with INS protein co-treated with Dexamethasone co-treated with 1-Methyl-3-isobutylxanthine co-treated with Rosiglitazone] results in increased susceptibility to bisphenol A] which results in decreased expression of SLC1A2 mRNA (PMID 35504463)
- [[the compound co-treated with Pantothenic Acid co-treated with INS protein co-treated with Dexamethasone co-treated with 1-Methyl-3-isobutylxanthine co-treated with Rosiglitazone] results in increased susceptibility to bisphenol A] which results in decreased expression of SLC29A1 mRNA (PMID 35504463)
- [[the compound co-treated with Pantothenic Acid co-treated with INS protein co-treated with Dexamethasone co-treated with 1-Methyl-3-isobutylxanthine co-treated with Rosiglitazone] results in increased susceptibility to bisphenol A] which results in decreased expression of SLC2A13 mRNA (PMID 35504463)
- [[the compound co-treated with Pantothenic Acid co-treated with INS protein co-treated with Dexamethasone co-treated with 1-Methyl-3-isobutylxanthine co-treated with Rosiglitazone] results in increased susceptibility to bisphenol A] which results in decreased expression of SLC2A1 mRNA (PMID 35504463)
- [[the compound co-treated with Pantothenic Acid co-treated with INS protein co-treated with Dexamethasone co-treated with 1-Methyl-3-isobutylxanthine co-treated with Rosiglitazone] results in increased susceptibility to bisphenol A] which results in decreased expression of SLC34A2 mRNA (PMID 35504463)
- [[the compound co-treated with Pantothenic Acid co-treated with INS protein co-treated with Dexamethasone co-treated with 1-Methyl-3-isobutylxanthine co-treated with Rosiglitazone] results in increased susceptibility to bisphenol A] which results in decreased expression of SLC38A1 mRNA (PMID 35504463)
- [[the compound co-treated with Pantothenic Acid co-treated with INS protein co-treated with Dexamethasone co-treated with 1-Methyl-3-isobutylxanthine co-treated with Rosiglitazone] results in increased susceptibility to bisphenol A] which results in decreased expression of SLC38A3 mRNA (PMID 35504463)
- [[the compound co-treated with Pantothenic Acid co-treated with INS protein co-treated with Dexamethasone co-treated with 1-Methyl-3-isobutylxanthine co-treated with Rosiglitazone] results in increased susceptibility to bisphenol A] which results in decreased expression of SLC38A5 mRNA (PMID 35504463)
- [[the compound co-treated with Pantothenic Acid co-treated with INS protein co-treated with Dexamethasone co-treated with 1-Methyl-3-isobutylxanthine co-treated with Rosiglitazone] results in increased susceptibility to bisphenol A] which results in decreased expression of SLC4A11 mRNA (PMID 35504463)
- [[the compound co-treated with Pantothenic Acid co-treated with INS protein co-treated with Dexamethasone co-treated with 1-Methyl-3-isobutylxanthine co-treated with Rosiglitazone] results in increased susceptibility to bisphenol A] which results in decreased expression of SLC4A7 mRNA (PMID 35504463)
- [[the compound co-treated with Pantothenic Acid co-treated with INS protein co-treated with Dexamethasone co-treated with 1-Methyl-3-isobutylxanthine co-treated with Rosiglitazone] results in increased susceptibility to bisphenol A] which results in decreased expression of SLC5A3 mRNA (PMID 35504463)
- [[the compound co-treated with Pantothenic Acid co-treated with INS protein co-treated with Dexamethasone co-treated with 1-Methyl-3-isobutylxanthine co-treated with Rosiglitazone] results in increased susceptibility to bisphenol A] which results in decreased expression of SLC6A6 mRNA (PMID 35504463)
- [[the compound co-treated with Pantothenic Acid co-treated with INS protein co-treated with Dexamethasone co-treated with 1-Methyl-3-isobutylxanthine co-treated with Rosiglitazone] results in increased susceptibility to bisphenol A] which results in decreased expression of SLC7A11 mRNA (PMID 35504463)
- [[the compound co-treated with Pantothenic Acid co-treated with INS protein co-treated with Dexamethasone co-treated with 1-Methyl-3-isobutylxanthine co-treated with Rosiglitazone] results in increased susceptibility to bisphenol A] which results in decreased expression of SLC7A2 mRNA (PMID 35504463)
- [[the compound co-treated with Pantothenic Acid co-treated with INS protein co-treated with Dexamethasone co-treated with 1-Methyl-3-isobutylxanthine co-treated with Rosiglitazone] results in increased susceptibility to bisphenol A] which results in decreased expression of SLC7A7 mRNA (PMID 35504463)
- [[the compound co-treated with Pantothenic Acid co-treated with INS protein co-treated with Dexamethasone co-treated with 1-Methyl-3-isobutylxanthine co-treated with Rosiglitazone] results in increased susceptibility to bisphenol A] which results in decreased expression of SLC9A7 mRNA (PMID 35504463)
- [[the compound co-treated with Pantothenic Acid co-treated with INS protein co-treated with Dexamethasone co-treated with 1-Methyl-3-isobutylxanthine co-treated with Rosiglitazone] results in increased susceptibility to bisphenol A] which results in decreased expression of SLCO1A2 mRNA (PMID 35504463)
- [[the compound co-treated with Pantothenic Acid co-treated with INS protein co-treated with Dexamethasone co-treated with 1-Methyl-3-isobutylxanthine co-treated with Rosiglitazone] results in increased susceptibility to bisphenol A] which results in decreased expression of SLIT2 mRNA (PMID 35504463)
- [[the compound co-treated with Pantothenic Acid co-treated with INS protein co-treated with Dexamethasone co-treated with 1-Methyl-3-isobutylxanthine co-treated with Rosiglitazone] results in increased susceptibility to bisphenol A] which results in decreased expression of SLITRK2 mRNA (PMID 35504463)
- [[the compound co-treated with Pantothenic Acid co-treated with INS protein co-treated with Dexamethasone co-treated with 1-Methyl-3-isobutylxanthine co-treated with Rosiglitazone] results in increased susceptibility to bisphenol A] which results in decreased expression of SMAD3 mRNA (PMID 35504463)
- [[the compound co-treated with Pantothenic Acid co-treated with INS protein co-treated with Dexamethasone co-treated with 1-Methyl-3-isobutylxanthine co-treated with Rosiglitazone] results in increased susceptibility to bisphenol A] which results in decreased expression of SMG1 mRNA (PMID 35504463)
- [[the compound co-treated with Pantothenic Acid co-treated with INS protein co-treated with Dexamethasone co-treated with 1-Methyl-3-isobutylxanthine co-treated with Rosiglitazone] results in increased susceptibility to bisphenol A] which results in decreased expression of SMURF1 mRNA (PMID 35504463)
- [[the compound co-treated with Pantothenic Acid co-treated with INS protein co-treated with Dexamethasone co-treated with 1-Methyl-3-isobutylxanthine co-treated with Rosiglitazone] results in increased susceptibility to bisphenol A] which results in decreased expression of SOCS3 mRNA (PMID 35504463)
- [[the compound co-treated with Pantothenic Acid co-treated with INS protein co-treated with Dexamethasone co-treated with 1-Methyl-3-isobutylxanthine co-treated with Rosiglitazone] results in increased susceptibility to bisphenol A] which results in decreased expression of SORCS2 mRNA (PMID 35504463)
- [[the compound co-treated with Pantothenic Acid co-treated with INS protein co-treated with Dexamethasone co-treated with 1-Methyl-3-isobutylxanthine co-treated with Rosiglitazone] results in increased susceptibility to bisphenol A] which results in decreased expression of SORT1 mRNA (PMID 35504463)
- [[the compound co-treated with Pantothenic Acid co-treated with INS protein co-treated with Dexamethasone co-treated with 1-Methyl-3-isobutylxanthine co-treated with Rosiglitazone] results in increased susceptibility to bisphenol A] which results in decreased expression of SPATA17 mRNA (PMID 35504463)
- [[the compound co-treated with Pantothenic Acid co-treated with INS protein co-treated with Dexamethasone co-treated with 1-Methyl-3-isobutylxanthine co-treated with Rosiglitazone] results in increased susceptibility to bisphenol A] which results in decreased expression of SPNS2 mRNA (PMID 35504463)
- [[the compound co-treated with Pantothenic Acid co-treated with INS protein co-treated with Dexamethasone co-treated with 1-Methyl-3-isobutylxanthine co-treated with Rosiglitazone] results in increased susceptibility to bisphenol A] which results in decreased expression of SPTBN2 mRNA (PMID 35504463)
- [[the compound co-treated with Pantothenic Acid co-treated with INS protein co-treated with Dexamethasone co-treated with 1-Methyl-3-isobutylxanthine co-treated with Rosiglitazone] results in increased susceptibility to bisphenol A] which results in decreased expression of SPTLC3 mRNA (PMID 35504463)
- [[the compound co-treated with Pantothenic Acid co-treated with INS protein co-treated with Dexamethasone co-treated with 1-Methyl-3-isobutylxanthine co-treated with Rosiglitazone] results in increased susceptibility to bisphenol A] which results in decreased expression of SRFBP1 mRNA (PMID 35504463)
- [[the compound co-treated with Pantothenic Acid co-treated with INS protein co-treated with Dexamethasone co-treated with 1-Methyl-3-isobutylxanthine co-treated with Rosiglitazone] results in increased susceptibility to bisphenol A] which results in decreased expression of STAR mRNA (PMID 35504463)
- [[the compound co-treated with Pantothenic Acid co-treated with INS protein co-treated with Dexamethasone co-treated with 1-Methyl-3-isobutylxanthine co-treated with Rosiglitazone] results in increased susceptibility to bisphenol A] which results in decreased expression of STOM mRNA (PMID 35504463)
- [[the compound co-treated with Pantothenic Acid co-treated with INS protein co-treated with Dexamethasone co-treated with 1-Methyl-3-isobutylxanthine co-treated with Rosiglitazone] results in increased susceptibility to bisphenol A] which results in decreased expression of STON2 mRNA (PMID 35504463)
- [[the compound co-treated with Pantothenic Acid co-treated with INS protein co-treated with Dexamethasone co-treated with 1-Methyl-3-isobutylxanthine co-treated with Rosiglitazone] results in increased susceptibility to bisphenol A] which results in decreased expression of SURF6 mRNA (PMID 35504463)
- [[the compound co-treated with Pantothenic Acid co-treated with INS protein co-treated with Dexamethasone co-treated with 1-Methyl-3-isobutylxanthine co-treated with Rosiglitazone] results in increased susceptibility to bisphenol A] which results in decreased expression of SUSD1 mRNA (PMID 35504463)
- [[the compound co-treated with Pantothenic Acid co-treated with INS protein co-treated with Dexamethasone co-treated with 1-Methyl-3-isobutylxanthine co-treated with Rosiglitazone] results in increased susceptibility to bisphenol A] which results in decreased expression of SUSD5 mRNA (PMID 35504463)
- [[the compound co-treated with Pantothenic Acid co-treated with INS protein co-treated with Dexamethasone co-treated with 1-Methyl-3-isobutylxanthine co-treated with Rosiglitazone] results in increased susceptibility to bisphenol A] which results in decreased expression of SYNJ2 mRNA (PMID 35504463)
- [[the compound co-treated with Pantothenic Acid co-treated with INS protein co-treated with Dexamethasone co-treated with 1-Methyl-3-isobutylxanthine co-treated with Rosiglitazone] results in increased susceptibility to bisphenol A] which results in decreased expression of SYNPO2 mRNA (PMID 35504463)
- [[the compound co-treated with Pantothenic Acid co-treated with INS protein co-treated with Dexamethasone co-treated with 1-Methyl-3-isobutylxanthine co-treated with Rosiglitazone] results in increased susceptibility to bisphenol A] which results in decreased expression of SYT1 mRNA (PMID 35504463)
- [[the compound co-treated with Pantothenic Acid co-treated with INS protein co-treated with Dexamethasone co-treated with 1-Methyl-3-isobutylxanthine co-treated with Rosiglitazone] results in increased susceptibility to bisphenol A] which results in decreased expression of TANC2 mRNA (PMID 35504463)
- [[the compound co-treated with Pantothenic Acid co-treated with INS protein co-treated with Dexamethasone co-treated with 1-Methyl-3-isobutylxanthine co-treated with Rosiglitazone] results in increased susceptibility to bisphenol A] which results in decreased expression of TAOK1 mRNA (PMID 35504463)
- [[the compound co-treated with Pantothenic Acid co-treated with INS protein co-treated with Dexamethasone co-treated with 1-Methyl-3-isobutylxanthine co-treated with Rosiglitazone] results in increased susceptibility to bisphenol A] which results in decreased expression of TCN2 mRNA (PMID 35504463)
- [[the compound co-treated with Pantothenic Acid co-treated with INS protein co-treated with Dexamethasone co-treated with 1-Methyl-3-isobutylxanthine co-treated with Rosiglitazone] results in increased susceptibility to bisphenol A] which results in decreased expression of TEAD1 mRNA (PMID 35504463)
- [[the compound co-treated with Pantothenic Acid co-treated with INS protein co-treated with Dexamethasone co-treated with 1-Methyl-3-isobutylxanthine co-treated with Rosiglitazone] results in increased susceptibility to bisphenol A] which results in decreased expression of TENM3 mRNA (PMID 35504463)
- [[the compound co-treated with Pantothenic Acid co-treated with INS protein co-treated with Dexamethasone co-treated with 1-Methyl-3-isobutylxanthine co-treated with Rosiglitazone] results in increased susceptibility to bisphenol A] which results in decreased expression of TET3 mRNA (PMID 35504463)
- [[the compound co-treated with Pantothenic Acid co-treated with INS protein co-treated with Dexamethasone co-treated with 1-Methyl-3-isobutylxanthine co-treated with Rosiglitazone] results in increased susceptibility to bisphenol A] which results in decreased expression of TGFBI mRNA (PMID 35504463)
- [[the compound co-treated with Pantothenic Acid co-treated with INS protein co-treated with Dexamethasone co-treated with 1-Methyl-3-isobutylxanthine co-treated with Rosiglitazone] results in increased susceptibility to bisphenol A] which results in decreased expression of THSD7A mRNA (PMID 35504463)
- [[the compound co-treated with Pantothenic Acid co-treated with INS protein co-treated with Dexamethasone co-treated with 1-Methyl-3-isobutylxanthine co-treated with Rosiglitazone] results in increased susceptibility to bisphenol A] which results in decreased expression of TIAM2 mRNA (PMID 35504463)
- [[the compound co-treated with Pantothenic Acid co-treated with INS protein co-treated with Dexamethasone co-treated with 1-Methyl-3-isobutylxanthine co-treated with Rosiglitazone] results in increased susceptibility to bisphenol A] which results in decreased expression of TIMP1 mRNA (PMID 35504463)
- [[the compound co-treated with Pantothenic Acid co-treated with INS protein co-treated with Dexamethasone co-treated with 1-Methyl-3-isobutylxanthine co-treated with Rosiglitazone] results in increased susceptibility to bisphenol A] which results in decreased expression of TINAGL1 mRNA (PMID 35504463)

Compound: Biotin (MeSH D001710)
